TXLNA (taxilin alpha)
Signalling relations curated in SPIKE. Organism: Homo sapiens.

- Interacts with: RGS20 (IP) [PMID 17353931]; IKBKG (Y2H) [PMID 14743216, 17145710]